Pathway: malonyl-CoA biosynthesis
Organism: Chlamydia muridarum (strain MoPn / Nigg)

Class: Lipid metabolism

Sub-pathway: malonyl-CoA from acetyl-CoA
Step 1 of 1: Acetyl-coenzyme A carboxylase carboxyl transferase subunit alpha, gene accA (TC_0536), UniProt Q9PKC9, EC 2.1.3.15
  N(6)-carboxybiotinyl-L-lysyl-[protein] + acetyl-CoA = N(6)-biotinyl-L-lysyl-[protein] + malonyl-CoA [RHEA:54728]
  Location: Cytoplasm
  Evidence for the pathway: by sequence model
